A KEGG ortholog group

## Functional classification
KEGG Orthology (KO) > Brite Hierarchies > Protein families: signaling and cellular processes > Domain-containing proteins not elsewhere classified
Domain-containing proteins not elsewhere classified > Other domain-containing proteins > CUB domain-containing proteins

Name of this ortholog: neuropilin and tolloid-like protein
KEGG ortholog K24360
Symbol: NETO

## Genes in model organisms
Homo sapiens (human): NETO2, NETO1
Mus musculus (house mouse): Neto1, Neto2
Drosophila melanogaster (fruit fly): Neto
Caenorhabditis elegans (nematode): neto-1
Rattus norvegicus (rat): Neto1, Neto2
Danio rerio (zebrafish): neto2b, neto1l, 110437736, neto2a

## Cross-references
TC: 8.A.47.1

## References
Stohr H et al. A novel gene encoding a putative transmembrane protein with two extracellular CUB domains and a low-density lipoprotein class A module: isolation of alternatively  spliced isoforms in retina and brain. Gene 286:223-31 (2002) doi:10.1016/s0378-1119(02)00438-9
Zhang W et al. A transmembrane accessory subunit that modulates kainate-type glutamate receptors. Neuron 61:385-96 (2009) doi:10.1016/j.neuron.2008.12.014
